ITK: pathway-derived functional interactions
Reactome functional interaction network. Organism: Homo sapiens.

- ITK acts on and is acted on by [activation, catalysis, same complex, same reaction, shared input] LAT.
- ITK acts on and is acted on by [catalysis, same complex, same reaction, shared input] GRAP2, LCP2, PLCG1, VAV1.
- ITK acts on and is acted on by [catalysis, same complex, shared input] GRB2, PLCG2, SHC1, SOS1, VAV2, VAV3.
- ITK acts on and is acted on by [catalysis, shared input] BTK, TEC.
- ITK is acted on by [activation, catalysis, same complex, shared input] LYN, SYK.
- ITK is acted on by [activation, catalysis] IGHE.
- ITK is acted on by [activation, same complex, same reaction, shared input] LCK.
- ITK is acted on by [activation, same reaction] CD247, CD3D, CD3E, CD3G, CD4, HLA-DRA, HLA-DRB1, TRAV3, TRB.
- ITK is acted on by [activation] CD28, CD80, CD86, FCER1A, FCER1G, MS4A2.
- ITK is acted on by [catalysis] IGHV, IGHV1-2, IGHV1-46, IGHV1-69, IGHV2-5, IGHV2-70, IGHV3-11, IGHV3-13, IGHV3-23, IGHV3-30, IGHV3-33, IGHV3-48, IGHV3-53, IGHV3-7, IGHV3-9, IGHV4-34, IGHV4-39, IGHV4-59, IGHV7-81, IGKC, IGKV1-12, IGKV1-16, IGKV1-17, IGKV1-33, IGKV1-39, IGKV1-5, IGKV1D-12, IGKV1D-16, IGKV2-29, IGKV2-30, IGKV2D-28, IGKV2D-30, IGKV2D-40, IGKV3-11, IGKV3-15, IGKV3-20, IGKV3D-20, IGKV4-1, IGKV5-2, IGLC1, IGLC2, IGLC3, IGLC6, IGLC7, IGLV, IGLV1-40, IGLV1-44, IGLV1-47, IGLV1-51, IGLV2-11, IGLV2-14, IGLV2-23, IGLV2-8, IGLV3-1, IGLV3-19, IGLV3-21, IGLV3-25, IGLV3-27, IGLV6-57, IGLV7-43, V1-11, V1-13, V1-16, V1-20, V1-3, V1-5, V1-7, V1-9, V2-11, V2-15, V2-17, V2-19, V2-8, V3-2, V3-3, V3-4, V4-1, V4-2, V4-6, V5-1, V5-4, V5-6.
- ITK is functionally linked, without direction, to [same complex, same reaction, shared input] ZAP70.
- ITK is functionally linked, without direction, to [same complex, shared input] BLK, BLNK, FGR, FYN, HCK, SRC, YES1.
- ITK is functionally linked, without direction, to [shared input] CBL.
- ITK is inhibited by (-) [inhibition] CD101.